SEED subsystem: Alpha-acetolactate operon

Functional roles, each with the reactions it catalyses.

Alpha-acetolactate decarboxylase (EC 4.1.1.5)
  H+ + ALCTT => CO2 + ACTN (rxn02113)
Acetolactate synthase, catabolic (EC 2.2.1.6)
  CO2 + 2-Hydroxyethyl-ThPP <=> Pyruvate + TPP + H+ (rxn00011)
  TPP + ALCTT <=> Pyruvate + 2-Hydroxyethyl-ThPP (rxn02185)

Class: Carbohydrates > Organic acids